Disease: Factor XII deficiency
KEGG disease H00941
Also called: Hageman factor deficiency
Category: Hematologic disease

Factor XII (FXII) deficiency is a rare autosomal recessive disorder. Although FXII deficiency is not associated with a clinical bleeding tendency, FXII is an important protease that plays a major role in the initiation of the intrinsic pathway of blood coagulation. Venous or arterial thrombosis, recurrent miscarriages, and placental abruption were reported in cases with FXII deficiency.

[Genes]
* F12 (coagulation factor XII)

[Pathways]
* Complement and coagulation cascades (hsa04610)

[Networks]
* Coagulation cascade (nt06514)

[Classification]
* Human diseases in ICD-11 classification > 03 Diseases of the blood or blood-forming organs > Coagulation defects, purpura or other haemorrhagic or related conditions > Coagulation defects > Congenital or constitutional haemorrhagic condition > 3B15  Inherited coagulation factor deficiency without bleeding tendency
* Pathway-based classification of diseases > Immune system > nt06514  Coagulation cascade

[Cross-references]
* ICD-11: 3B15
* ICD-10: D68.2
* OMIM: 234000

[References]
* Stavrou E and Schmaier AH. Factor XII: what does it contribute to our understanding of the physiology and pathophysiology of hemostasis & thrombosis. Thromb Res 125:210-5 (2010) doi:10.1016/j.thromres.2009.11.028
* D'Uva M et al. Acquired factor XII deficiency in a woman with recurrent pregnancy loss: working on a differential diagnosis in a single case. J Transl Med 3:43 (2005) doi:10.1186/1479-5876-3-43
* Matsubayashi H et al. Decreased factor XII activity is associated with recurrent IVF-ET failure. Am J Reprod Immunol 59:316-22 (2008) doi:10.1111/j.1600-0897.2007.00564.x
